Compound: Protein N6,N6-dimethyl-L-lysine
KEGG compound C05545

Properties
- Formula: C9H17N3O2R2

Reactions
- S-Adenosyl-L-methionine + Protein N6-methyl-L-lysine <=> S-Adenosyl-L-homocysteine + Protein N6,N6-dimethyl-L-lysine (R04866, EC 2.1.1.354, 2.1.1.355)
- S-Adenosyl-L-methionine + Protein N6,N6-dimethyl-L-lysine <=> S-Adenosyl-L-homocysteine + Protein N6,N6,N6-trimethyl-L-lysine (R04867, EC 2.1.1.354, 2.1.1.355)
- Protein N6,N6-dimethyl-L-lysine + 2-Oxoglutarate + Oxygen <=> Protein N6-methyl-L-lysine + Succinate + Formaldehyde + CO2 (R09510, EC 1.14.11.27, 1.14.11.65)
- Protein N6,N6-dimethyl-L-lysine + 2 2-Oxoglutarate + 2 Oxygen <=> Protein lysine + 2 Succinate + 2 Formaldehyde + 2 CO2 (R10056, EC 1.14.11.27, 1.14.11.65)
- Protein N6,N6,N6-trimethyl-L-lysine + 2-Oxoglutarate + Oxygen <=> Protein N6,N6-dimethyl-L-lysine + Succinate + Formaldehyde + CO2 (R12460, EC 1.14.11.66, 1.14.11.67)
- Protein N6,N6-dimethyl-L-lysine + 2 Acceptor + 2 H2O <=> Protein lysine + 2 Formaldehyde + 2 Reduced acceptor (R12462, EC 1.14.99.66)
- Protein N6,N6-dimethyl-L-lysine + Acceptor + H2O <=> Protein N6-methyl-L-lysine + Formaldehyde + Reduced acceptor (R12463, EC 1.14.99.66)

Pathways
- Lysine degradation (map00310)
- Metabolic pathways (map01100)

Cross-references
- PubChem: 7881
- ChEBI: 172425 8552
